CD8 Memory Cells Develop Unique DNA Repair Mechanisms Favoring Productive Division
CD8 Memory Cells Develop Unique DNA Repair Mechanisms Favoring Productive Division. Alessia Galgano, et al. PLoS One. 2015;10(10):e0140849. PMC4613136, F2

Results show the expression of genes involved in: (A) DNA damage checkpoints; (B) DSB repair and (C) SSB repair, analyzed during secondary CD8 responses generated in the absence and presence of CD4 cells. Analysis was performed using mouse DNA damage signaling pathway and DNA repair RT2 profiler PCR arrays (Qiagen). CD8 T cells were pooled from 4–6 mice for each experiment in absence of CD4s and 3 mice in presence of CD4s. Results were normalized as described in , expressed as fold change relative to memory cells. They represent the average of 4 to 5 independent experiments. Responses without CD4s are shown in red; with CD4s in green. Up and down arrows indicate up and down regulation, respectively; rectangles indicate no significant changes in gene expression. Asterisks indicate statistical significance: *, p < 0,05; **, p ≤ 0,01; ***, p ≤ 0,001.

Candidate Homo sapiens genes, from OCR of the figure and alias matching: CD4, SSB, XRCC5, RAD52, XRCC6, RAD51, H2AX, RAD51B, RAD51C, XRCC4, RAD9A, RAD9B, LIG4, RAD51D, XRCC2, XRCC3, RAD1, HUS1, BRCA1, RAD17, ATM, ATR, BRCA2, LIG1, TP53BP1, XPA, XPC, MPG, OGG1, SMUG1, TDG, UNG, APEX1, PARP1, PARP2, LIG3, RAD23A, ERCC1, CDC25A, CDC25C, TP53, MSH2, MSH3, MLH1, MLH3, PMS1, PMS2, MGMT, TREX1
